# ppsA

Organism: Escherichia coli K-12 MG1655
Source: RegulonDB 14.5
Location: 1784734-1787112, reverse strand
Promoter sequences: the transcription start is the capital letter

Genes in order:
1. ppsA (b1702): phosphoenolpyruvate synthetase

Transcription units:
- ppsA, from promoter ppsAp (sigma70), start -49 from ppsA, sequence tatatttgcttgaacgattcaccgtttttttcatccggttaaatatgcaaagataaatgcGcagaaatgtgtttctcaaac; activated by Cra. Unrated evidence, PMID 1310524, 23274360, 35920556, 33417680.
